Equation: uridine(32) in tRNA + S-adenosyl-L-methionine = 2'-O-methyluridine(32) in tRNA + S-adenosyl-L-homocysteine + H(+)
Left side:
- uridine(32) in tRNA: GENERIC:10107; reactive part UMP residue (CHEBI:65315, position 32)
- S-adenosyl-L-methionine [S-adenosyl-L-methionine zwitterion]: CHEBI:59789; formula C15H23N6O5S, charge 1; SMILES C[S+](CC[C@H]([NH3+])C(=O)[O-])C[C@H]1O[C@@H](n2cnc3c(N)ncnc32)[C@H](O)[C@@H]1O
Right side:
- 2'-O-methyluridine(32) in tRNA: GENERIC:10290; reactive part 2'-O-methyluridine 5'-phosphate residue (CHEBI:74478, position 32)
- S-adenosyl-L-homocysteine [S-adenosyl-L-homocysteine zwitterion]: CHEBI:57856; formula C14H20N6O5S, charge 0; SMILES Nc1ncnc2c1ncn2[C@@H]1O[C@H](CSCC[C@H]([NH3+])C(=O)[O-])[C@@H](O)[C@H]1O
- H(+) [hydron]: CHEBI:15378; formula H, charge 1; SMILES [H+]
Reaction SMILES (left to right): *O[C@H]1[C@@H](O)[C@H](N2C=CC(=O)NC2=O)O[C@@H]1COP(*)(=O)[O-].C[S+](CC[C@H]([NH3+])C(=O)[O-])C[C@H]1O[C@@H](N2C=NC3=C2N=CN=C3N)[C@H](O)[C@@H]1O>>*O[C@H]1[C@@H](OC)[C@H](N2C=CC(=O)NC2=O)O[C@@H]1COP(*)(=O)[O-].NC1=NC=NC2=C1N=CN2[C@@H]1O[C@H](CSCC[C@H]([NH3+])C(=O)[O-])[C@@H](O)[C@H]1O.[H+]
Status: approved, chemically balanced.
Specific form of: a ribonucleotide in RNA + S-adenosyl-L-methionine = a 2'-O-methylribonucleotide in RNA + S-adenosyl-L-homocysteine + H(+) (RHEA:58956)

Enzymes curated in Swiss-Prot (28 proteins, 28 organisms):
- Escherichia coli (strain K12): trmJ (P0AE01; experimental; PMID:16848900, PMID:24951554, PMID:26202969)
- Pseudomonas aeruginosa (strain UCBPP-PA14): trmJ (A0A0H2ZF87; experimental; PMID:27683218)
- Citrobacter koseri (strain ATCC BAA-895 / CDC 4225-83 / SGSC4696): trmJ (A8AD50; by similarity)
- Cronobacter sakazakii (strain ATCC BAA-894) (Enterobacter sakazakii): trmJ (A7MGX5; by similarity)
- Escherichia coli (strain UTI89 / UPEC): trmJ (Q1R8K0; by similarity)
- Escherichia coli O157:H7: trmJ (Q8XA83; by similarity)
- Escherichia coli O1:K1 / APEC: trmJ (A1AE69; by similarity)
- Escherichia coli O6:H1 (strain CFT073 / ATCC 700928 / UPEC): trmJ (P0AE02; by similarity)
- Escherichia coli O6:K15:H31 (strain 536 / UPEC): trmJ (Q0TEV3; by similarity)
- Klebsiella pneumoniae subsp. pneumoniae (strain ATCC 700721 / MGH 78578): trmJ (A6TCF3; by similarity)
- Pectobacterium atrosepticum (strain SCRI 1043 / ATCC BAA-672) (Erwinia carotovora subsp. atroseptica): trmJ (Q6D257; by similarity)
- Photorhabdus laumondii subsp. laumondii (strain DSM 15139 / CIP 105565 / TT01) (Photorhabdus luminescens subsp. laumondii): trmJ (Q7N222; by similarity)
- Salmonella choleraesuis (strain SC-B67): trmJ (Q57LG7; by similarity)
- Salmonella paratyphi A (strain ATCC 9150 / SARB42): trmJ (Q5PNG3; by similarity)
- Salmonella typhi: trmJ (P66975; by similarity)
- Salmonella typhimurium (strain LT2 / SGSC1412 / ATCC 700720): trmJ (P66974; by similarity)
- Shigella boydii serotype 4 (strain Sb227): trmJ (Q31XV8; by similarity)
- Shigella dysenteriae serotype 1 (strain Sd197): trmJ (Q32D32; by similarity)
- Shigella flexneri: trmJ (P0AE03; by similarity)
- Shigella flexneri serotype 5b (strain 8401): trmJ (Q0T1Y7; by similarity)
- Shigella sonnei (strain Ss046): trmJ (Q3YZ20; by similarity)
- Sodalis glossinidius (strain morsitans): trmJ (Q2NS29; by similarity)
- Yersinia enterocolitica serotype O:8 / biotype 1B (strain NCTC 13174 / 8081): trmJ (A1JKQ0; by similarity)
- Yersinia pestis: trmJ (Q7CJN8; by similarity)
- Yersinia pestis (strain Pestoides F): trmJ (A4TMV6; by similarity)
- Yersinia pestis bv. Antiqua (strain Antiqua): trmJ (Q1C5G8; by similarity)
- Yersinia pestis bv. Antiqua (strain Nepal516): trmJ (Q1CKB1; by similarity)
- Yersinia pseudotuberculosis serotype I (strain IP32953): trmJ (Q667X9; by similarity)

Literature: PMID:16848900, PMID:27683218

Enzyme classification: EC 2.1.1.200, tRNA (cytidine(32)/uridine(32)-2'-O)-methyltransferase
Gene Ontology function: GO:0160206 tRNA (cytidine(32)/uridine(32)-2'-O-ribose)-methyltransferase activity
Cross-references: EcoCyc RXN-11867; MetaCyc RXN-11867
Rhea entry RHEA:42936.
